Olfr821 (MGI:MGI:3030655)
GO-CAM causal activity model. Organism: Mus musculus.

Annotated activities:
- Or6c74 acts causally upstream of or within sensory perception of smell [PMID 14611657]
- Or6c74 acts causally upstream of or within G protein-coupled receptor signaling pathway [PMID 14611657]
- Or6c74 has olfactory receptor activity [PMID 14611657]
Other statements:
- Or6c74 (located in membrane) [PMID 14611657]